MNXR158353: Long-Chain-Fatty-Acid Coenzyme A Ligase

Reaction: Cis,cis,cis-10,13,16-docosatrienoyl-CoA + diphosphate + AMP = (10Z,13Z,16Z)-docosatrienoate + ATP + CoA
Mass and charge balanced.
Compounds:
- Cis,cis,cis-10,13,16-docosatrienoyl-CoA (MNXM1102010; biggM:CE4847), C43H68N7O17P3S, charge -4, SMILES CCCCC/C=C\C/C=C\C/C=C\CCCCCCCCC(=O)SCCNC(=O)CCNC(=O)[C@H](O)C(C)(C)COP(=O)([O-])OP(=O)([O-])OC[C@@H]1O[C@H](N2C=NC3=C(N)N=CN=C32)[C@H](O)[C@@H]1OP(=O)([O-])[O-]
- diphosphate (MNXM11; chebi:33019), HO7P2, charge -3, SMILES [H]OP(=O)([O-])OP(=O)([O-])[O-]
- AMP (MNXM728294; chebi:456215), C10H12N5O7P, charge -2, SMILES NC1=NC=NC2=C1N=CN2[C@@H]1O[C@H](COP(=O)([O-])[O-])[C@@H](O)[C@H]1O
- (10Z,13Z,16Z)-docosatrienoate (MNXM149265; chebi:82903), C22H37O2, charge -1, SMILES CCCCC/C=C\C/C=C\C/C=C\CCCCCCCCC(=O)[O-]
- ATP (MNXM3; chebi:30616), C10H12N5O13P3, charge -4, SMILES NC1=NC=NC2=C1N=CN2[C@@H]1O[C@H](COP(=O)([O-])OP(=O)([O-])OP(=O)([O-])[O-])[C@@H](O)[C@H]1O
- CoA (MNXM727276; chebi:57287), C21H32N7O16P3S, charge -4, SMILES CC(C)(COP(=O)([O-])OP(=O)([O-])OC[C@H]1O[C@@H](N2C=NC3=C2N=CN=C3N)[C@H](O)[C@@H]1OP(=O)([O-])[O-])[C@@H](O)C(=O)NCCC(=O)NCCS

The same reaction in each source database:
- BiGG HMR_0437 (Long-Chain-Fatty-Acid Coenzyme A Ligase): AMP C10H12N5O7P + Diphosphate + Cis,cis,cis-10,13,16-docosatrienoyl-CoA = ATP C10H12N5O13P3 + Coenzyme A + 10Z,13Z,16Z-Docosatriynoic Acid
